Organism: Homo sapiens
Source: UniProt family, family

Members (3):
- SPNS1, SPNS2, SPNS3

Category: Major facilitator superfamily, Spinster (TC 2.A.1.49)